Relations of Homo sapiens RHOT2 in Comparative Toxicogenomics Database, through Pathway Commons

RHOT2 is affected by (+)-catechin [PMID 24763279]; 4,4'-sulfonyldiphenol [PMID 31945527]; acrolein [PMID 32699268]; alpha-pinene [PMID 32699268]; benzo[a]pyrene [PMID 27901495]; bisphenol A [PMID 25047013, 25181051, 31601247]; bortezomib [PMID 20977926]; cannabidiol [PMID 27714895]; carbamazepine [PMID 24752500]; diclofenac [PMID 24752500]; hydrogen peroxide [PMID 18951874]; ivermectin [PMID 32959892]; lead(0) [PMID 28903495]; ozone [PMID 32699268, 35430440]; sodium arsenite [PMID 34032870]; temozolomide [PMID 31758290]; theophylline [PMID 18951874]; valproic acid [PMID 29154799]; volatile organic compound [PMID 32699268].